12-(3-adamantan-1-ylureido)dodecanoic acid
Rattus norvegicus, Comparative Toxicogenomics Database, MeSH C504897

12-(3-adamantan-1-ylureido)dodecanoic acid results in decreased expression of mRNA:
- Bax, Bcl2l11, Bik, Birc3, Birc5, Card6, Casp12, Casp7, Casp8, Cidea, Dffb, Hrk, Il10, Lhx4, Lta, Ltbr, Mcl1, Naip6, Nfkb1, Sphk2, Tnf, Tnfrsf10b (PMID 19435785)

12-(3-adamantan-1-ylureido)dodecanoic acid affects the expression of mRNA:
- Casp6, Cd40, Cd40lg, Faslg, Tnfrsf11b, Tnfrsf1a, Tnfrsf1b, Tnfsf10, Tnfsf12, Tp53bp2, Tp63, Tp73, Tradd, Traf1, Traf3, Traf4 (PMID 19435785)

12-(3-adamantan-1-ylureido)dodecanoic acid results in increased expression of mRNA:
- Api5, Bnip2, Fadd, Faim, Pycard (PMID 19435785)
